MNXR156473: Lipopolysaccharide with a long O-antigenconsisting of 15 repeat unitsgroup O:16 export

Reaction: Extracellular lipopolysaccharide group O:16 with a long O antigen polysaccharide [side 1] = Extracellular lipopolysaccharide group O:16 with a long O antigen polysaccharide [side 2]
Mass and charge balanced. Transport between compartments.

The same reaction in each source database:
- BiGG EX_LPS16__L_e (Lipopolysaccharide with a long O-antigenconsisting of 15 repeat unitsgroup O:16 export): Extracellular lipopolysaccharide group O:16 with a long O antigen polysaccharide [model boundary] = Extracellular lipopolysaccharide group O:16 with a long O antigen polysaccharide [extracellular]
- BiGG LPS16TL (Lipopolysaccharide with long O-antigen consisting of 25 repeat units group O:16 lpt translocase via ATP binding cassette): Extracellular lipopolysaccharide group O:16 with a long O antigen polysaccharide [extracellular] = Extracellular lipopolysaccharide group O:16 with a long O antigen polysaccharide [periplasm]
